Organism: Francisella tularensis subsp. holarctica (strain FTNF002-00 / FTA)

Member: Glycogen synthase, gene glgA (FTA_0512), UniProt A7NAI5, EC 2.4.1.21
  [(1->4)-alpha-D-glucosyl](n) + ADP-alpha-D-glucose = [(1->4)-alpha-D-glucosyl](n+1) + ADP + H(+) [RHEA:18189]
  Function: Synthesizes alpha-1,4-glucan chains using ADP-glucose.
  Evidence for the pathway: by sequence model
Member: 1,4-alpha-glucan branching enzyme GlgB, gene glgB (FTA_0509), UniProt A7NAI2, EC 2.4.1.18
  Transfers a segment of a (1->4)-alpha-D-glucan chain to a primary hydroxy group in a similar glucan chain.
  Function: Catalyzes the formation of the alpha-1,6-glucosidic linkages in glycogen by scission of a 1,4-alpha-linked oligosaccharide from growing alpha-1,4-glucan chains and the subsequent attachment of the oligosaccharide to the alpha-1,6 position.
  Evidence for the pathway: by sequence model
Member: Glucose-1-phosphate adenylyltransferase, gene glgC (FTA_0511), UniProt A7NAI4, EC 2.7.7.27
  alpha-D-glucose 1-phosphate + ATP + H(+) = ADP-alpha-D-glucose + diphosphate [RHEA:12120]
  Evidence for the pathway: by sequence model

Pathway: glycogen biosynthesis (glycan biosynthesis) in Francisella tularensis subsp. holarctica (strain FTNF002-00 / FTA).
